Organism: Burkholderia ambifaria (strain MC40-6)

Sub-pathway: D-ribose 5-phosphate from D-ribulose 5-phosphate (non-oxidative stage)
Step 1 of 1: Ribose-5-phosphate isomerase A, gene rpiA (BamMC406_1471), UniProt B1YPI1, EC 5.3.1.6
  aldehydo-D-ribose 5-phosphate = D-ribulose 5-phosphate [RHEA:14657]
  Evidence for the pathway: by sequence model

Sub-pathway: D-glyceraldehyde 3-phosphate and beta-D-fructose 6-phosphate from D-ribose 5-phosphate and D-xylulose 5-phosphate (non-oxidative stage)
Step 2 of 3: Transaldolase, gene tal (BamMC406_2254), UniProt B1YU93, EC 2.2.1.2
  D-sedoheptulose 7-phosphate + D-glyceraldehyde 3-phosphate = D-erythrose 4-phosphate + beta-D-fructose 6-phosphate [RHEA:17053]
  Location: Cytoplasm
  Function: Transaldolase involved in the non-oxidative phase in the pentose phosphate pathway. Catalyzes the reversible conversion of sedoheptulose-7-phosphate and D-glyceraldehyde 3-phosphate into erythrose-4-phosphate and beta-D-fructose 6-phosphate. Transaldolase is important for the balance of metabolites in the pentose-phosphate pathway.
  Evidence for the pathway: by sequence model

Pathway: pentose phosphate pathway (carbohydrate degradation) in Burkholderia ambifaria (strain MC40-6).
